serC regulon
Nitrobacter winogradskyi Nb-255, RegPrecise 3

Biological process: Serine biosynthesis
Regulator family: RF00517
Regulog: serC - Rhizobiales
Regulator type: RNA regulatory element
Size: 2 genes in 1 operons
Method: comparative genomics reconstruction; positions are relative to the first gene's start codon

Regulated operons:
Operon serC-serA
  Element: GCGGCGGGACACCTC... at -52 (score 63.6)
  serC (Nwi_2969): Phosphoserine aminotransferase (EC 2.6.1.52)
  serA (Nwi_2968): D-3-phosphoglycerate dehydrogenase (EC 1.1.1.95)
